Automatic matches of the figure's words to Homo sapiens gene names (unchecked): CD4, IL2, FOXP3, IKZF4, IKZF2, CTLA4, CCR6, ICOS, MAF, STAT3, APCS, RORC, SKI, SMAD3, SMAD4, APC, DDX5, AHR, TLR4, ITGAV, CCR7

Caption: Regulation of IL-17-producing Treg differentiation. Tregs could convert into IL-17-producing Tregs, releasing both IL-10 and IL-17 A. Subsequently, IL-17-producing Treg could further convert into Th17 cells. IL-1β, IL-6 and IL-23 could induce IL-17-producing Treg differentiation through activating STAT3, whereas IL-7, IL-15, IL-35 and IL-2 may inhibit IL-17-producing Treg differentiation due to their active roles on STAT5. Activation of Wnt signaling pathway contributed to IL-17-producing Treg differentiation through upregulating Rorc expression and HIF-1α enhanced the IL-10-producing capacity in IL-17-producing Tregs. Akkermansia muciniphila induced IL-17-producing Treg differentiation through the activation of TLR4, whereas tryptophan metabolites-producing bacteria inhibit IL-17-producing Treg differentiation through AhR. In infants, a newly discovered APC (Thetis cell IV) in gut induced IL-17-producing Treg differentiation and ILC3 induced IL-17-producing Treg differentiation in adults
Paper: The dynamic shifts of IL-10-producing Th17 and IL-17-producing Treg in health and disease: a crosstalk between ancient "Yin-Yang" theory and modern immunology. Huantian Cui, et al. Cell Commun Signal. 2024;22(NA). PMC10845554, F1
Pathway figure: IL-17-producing Treg differentiation
